1L-myo-inositol 1,2,3,4,6-pentakisphosphate(10-) (Homo sapiens): relations recorded in HumanCyc
Pathway Commons derived these pairs by rule from the database's reactions. Any PMIDs belong to those reactions, and may not test the pair.

1L-myo-inositol 1,2,3,4,6-pentakisphosphate(10-) is produced from myo-inositol hexakisphosphate(12-).